A compound

Properties
  Formula: C4H7NO3
  Exact mass: 117.0426
  Mol weight: 117.10

Reactions
  Acetyl-CoA + Glycine <=> CoA + this compound (R00371, EC 2.3.1.29)
  L-Threonine + NAD+ <=> this compound + NADH + H+ (R01465, EC 1.1.1.103)
  Aminoacetone + CO2 <=> this compound (R03758, EC 1.1.1.381)
  L-Allothreonine + NADP+ <=> this compound + NADPH + H+ (R10851, EC 1.1.1.381)

Pathways
  Glycine, serine and threonine metabolism (map00260)
  Metabolic pathways (map01100)

Classification
  Lipids > FA  Fatty acyls > FA01 Fatty Acids and Conjugates > FA0106 Oxo fatty acids

Name of this compound: L-2-Amino-3-oxobutanoic acid
KEGG compound C03508
Also called: L-2-Amino-3-oxobutanoate; L-2-Amino-acetoacetate; (S)-2-Amino-3-oxobutanoic acid

Cross-references
  PubChem: 6318
  ChEBI: 16944 40673
  LIPIDMAPS: LMFA01060172
  PDB-CCD: AKB[PDBj]
  J-GLOBAL: J2.359.951A
